Transport of the SLBP independent Mature mRNA

Organism: Homo sapiens
Source: Reactome R-HSA-159227

Transport of the SLBP independent Mature mRNA through the nuclear pore.

Part of: Transport of Mature mRNAs Derived from Intronless Transcripts

Steps in order:

(1) Docking of Mature Histone mRNA complex:TAP at the NPC
Reaction: ALYREF + NXF1 + Mature intronless transcript derived Histone pre-mRNA:CBC complex => Mature Intronless Transcript Derived Histone mRNA:TAP:Aly/Ref complex + Cap Binding Complex (CBC)
Location: nucleoplasm
Activators (+): Nuclear Pore Complex (NPC) [nuclear envelope]
Histone mRNAs are exported by a mechanism that requires TAP, the key factor required for transport of polyadenylated mRNAs. How TAP is recruited to the histone mRNAs is not known, but it is clear that transport can occur in the absence of either the stemloop or of SLBP. The mature transcript docks at the NPC. In the course of transport, CBC is lost from the mRNA cap, and remain in the nucleous.
Where:
  Mature intronless transcript derived Histone pre-mRNA:CBC complex = complex of Mature Intronless transcript derived Histone mRNA, Cap Binding Complex (CBC)
  Cap Binding Complex (CBC) = complex of NCBP2, NCBP1
  Mature Intronless Transcript Derived Histone mRNA:TAP:Aly/Ref complex = complex of Mature Intronless transcript derived Histone mRNA, ALYREF, NXF1
  Nuclear Pore Complex (NPC) = complex of 16 NUP210, 32 Nup107-160 complex, 32 Nup62 Complex, 32 Nup93 complex, 16 Tpr, 16 POM121, 32 Nup50, 8 Nup153, 8 AAAS(1-546), 8 Nup214, 48 RAE1, 8 NUP98, 16 Nup188, 8 RANBP2, 16 NUPL2 (NUP42), 32 NDC1, 32 Nup88, 16 SEH1L-2
  Nup107-160 complex = complex of Nup107, SEC13, NUP98-5, Nup37, Nup133, SEH1L-1, Nup85, Nup160, Nup43
  Nup62 Complex = complex of Nup62, Nup54, NUP58
  NUP58 = any of NUP58-1, NUP58-2
  Nup93 complex = complex of Nup93, NUP35, Nup205, Nup155
  POM121 = any of POM121, POM121C
  NUP98 = any of NUP98-4, NUP98-3
PMID: 2017161
Follows, from another pathway: Cleavage of the 3'-end of the Histone Pre-mRNA (in SLBP independent Processing of Histone Pre-mRNAs)
Next: step 2

(2) Transport of the Mature Intronless Transcript Derived Histone mRNA:TAP:Aly/Ref Complex through the NPC
Reaction: Mature Intronless Transcript Derived Histone mRNA:TAP:Aly/Ref complex [nucleoplasm] => Mature Intronless Transcript Derived Histone mRNA:TAP:Aly/Ref Complex [cytosol]
Activators (+): Nuclear Pore Complex (NPC) [nuclear envelope]
The mature SLBP independent intronless histone mRNA is transported through the nucler pore to the cytoplasmic side (von Moeller et al.2013). This is a black box event since there is not physical evidence about how exactly occurs this transport.
Where:
  Mature Intronless Transcript Derived Histone mRNA:TAP:Aly/Ref Complex = complex of NXF1, Mature intronless transcript derived Histone mRNA, ALYREF
PMID: 2017161, 23804756
Next: step 3

(3) Release of the SLBP independent Histone mRNA from the NPC
Reaction: Mature Intronless Transcript Derived Histone mRNA:TAP:Aly/Ref Complex + eIF4E => Mature SLBP independent Histone mRNA:eIF4E complex + NXF1 + ALYREF
Location: cytosol
Activators (+): Nuclear Pore Complex (NPC) [nuclear envelope]
At some point eIF4E binds the mature mRNA. While TAP and Aly/Ref are released and will be reycled back to the nucleoplasm (Hung et al.2010, Lindtner et al. 2002).
Where:
  Mature SLBP independent Histone mRNA:eIF4E complex = complex of Mature intronless transcript derived Histone mRNA, eIF4E
PMID: 22732409, 12003494, 20129943
Leads on, in another pathway, to: eIF4F binds to mRNP (in Activation of the mRNA upon binding of the cap-binding complex and eIFs, and subsequent binding to 43S)

Participating genes (35): AAAS, ALYREF, EIF4E, NCBP1, NCBP2, NDC1, NUP107, NUP133, NUP153, NUP155, NUP160, NUP188, NUP205, NUP210, NUP214, NUP35, NUP37, NUP42, NUP43, NUP50, NUP54, NUP58, NUP62, NUP85, NUP88, NUP93, NUP98, NXF1, POM121, POM121C, RAE1, RANBP2, SEC13, SEH1L, TPR